a medium-chain (3S)-3-hydroxyacyl-CoA + NAD(+) = a medium-chain 3-oxoacyl-CoA + NADH + H(+)
Rhea reaction RHEA:78919

Left side:
- a medium-chain (3S)-3-hydroxyacyl-CoA [medium-chain (3S)-hydroxy fatty acyl-CoA(4−)]: CHEBI:191200; formula C24H35N7O18P3SR, charge -4; SMILES *[C@H](O)CC(=O)SCCNC(=O)CCNC(=O)[C@H](O)C(C)(C)COP(=O)([O-])OP(=O)([O-])OC[C@H]1O[C@@H](n2cnc3c(N)ncnc32)[C@H](O)[C@@H]1OP(=O)([O-])[O-]
- NAD(+) [NAD(1−)]: CHEBI:57540; formula C21H26N7O14P2, charge -1; SMILES NC(=O)c1ccc[n+]([C@@H]2O[C@H](COP(=O)([O-])OP(=O)([O-])OC[C@H]3O[C@@H](n4cnc5c(N)ncnc54)[C@H](O)[C@@H]3O)[C@@H](O)[C@H]2O)c1
Right side:
- a medium-chain 3-oxoacyl-CoA [medium-chain 3-oxoacyl-CoA(4−)]: CHEBI:229604; formula C24H33N7O18P3SR, charge -4; SMILES *C(=O)CC(=O)SCCNC(=O)CCNC(=O)[C@H](O)C(C)(C)COP(=O)([O-])OP(=O)([O-])OC[C@H]1O[C@@H](n2cnc3c(N)ncnc32)[C@H](O)[C@@H]1OP(=O)([O-])[O-]
- NADH [NADH(2−)]: CHEBI:57945; formula C21H27N7O14P2, charge -2; SMILES NC(=O)C1=CN([C@@H]2O[C@H](COP(=O)([O-])OP(=O)([O-])OC[C@H]3O[C@@H](n4cnc5c(N)ncnc54)[C@H](O)[C@@H]3O)[C@@H](O)[C@H]2O)C=CC1
- H(+) [hydron]: CHEBI:15378; formula H, charge 1; SMILES [H+]
Reaction SMILES (left to right): *[C@H](O)CC(=O)SCCNC(=O)CCNC(=O)[C@H](O)C(C)(C)COP(=O)([O-])OP(=O)([O-])OC[C@H]1O[C@@H](N2C=NC3=C2N=CN=C3N)[C@H](O)[C@@H]1OP(=O)([O-])[O-].NC(=O)C1=CC=C[N+]([C@@H]2O[C@H](COP(=O)([O-])OP(=O)([O-])OC[C@H]3O[C@@H](N4C=NC5=C4N=CN=C5N)[C@H](O)[C@@H]3O)[C@@H](O)[C@H]2O)=C1>>*C(=O)CC(=O)SCCNC(=O)CCNC(=O)[C@H](O)C(C)(C)COP(=O)([O-])OP(=O)([O-])OC[C@H]1O[C@@H](N2C=NC3=C2N=CN=C3N)[C@H](O)[C@@H]1OP(=O)([O-])[O-].NC(=O)C1=CN([C@@H]2O[C@H](COP(=O)([O-])OP(=O)([O-])OC[C@H]3O[C@@H](N4C=NC5=C4N=CN=C5N)[C@H](O)[C@@H]3O)[C@@H](O)[C@H]2O)C=CC1.[H+]
Status: approved, chemically balanced.
Gene Ontology function: GO:0003857 (3S)-3-hydroxyacyl-CoA dehydrogenase (NAD+) activity
Comment: Parent reaction
Specific form of: a (3S)-3-hydroxyacyl-CoA + NAD(+) = a 3-oxoacyl-CoA + NADH + H(+) (RHEA:22432)
General form of 8 reaction(s):
- (3S)-hydroxyhexanoyl-CoA + NAD(+) = 3-oxohexanoyl-CoA + NADH + H(+) (RHEA:31143)
- (3S)-3-hydroxydodecanoyl-CoA + NAD(+) = 3-oxododecanoyl-CoA + NADH + H(+) (RHEA:31179)
- (3S)-hydroxydecanoyl-CoA + NAD(+) = 3-oxodecanoyl-CoA + NADH + H(+) (RHEA:31187)
- (3S)-hydroxyoctanoyl-CoA + NAD(+) = 3-oxooctanoyl-CoA + NADH + H(+) (RHEA:31195)
- (3S)-hydroxy-(5Z)-dodecenoyl-CoA + NAD(+) = 3-oxo-(5Z)-dodecenoyl-CoA + NADH + H(+) (RHEA:83003)
- (3S)-hydroxy-(6Z)-dodecenoyl-CoA + NAD(+) = 3-oxo-(6Z)-dodecenoyl-CoA + NADH + H(+) (RHEA:84419)
- (3S)-hydroxy-(6Z,9Z)-dodecadienoyl-CoA + NAD(+) = 3-oxo-(6Z,9Z)-dodecadienoyl-CoA + NADH + H(+) (RHEA:84683)
- (3S)-hydroxy-(7Z)-decenoyl-CoA + NAD(+) = 3-oxo-(7Z)-decenoyl-CoA + NADH + H(+) (RHEA:84687)
